clpC regulon
Corynebacterium glutamicum ATCC 13032, Abasy Atlas

Regulator gene: cg2963

Repressed targets (1):
- clgR (cg2152), transcriptional regulator: weak evidence
